sir-2.1-ftt-2 complex
Organism: Caenorhabditis elegans
Complex Portal accession: CPX-3885

Complex may function in the nucleus to regulate the transcriptional activities of transcription factors such as the forkhead transcription factor FOXO/daf-16 (O16850).

Gene Ontology: nucleus (GO:0005634); maintenance of protein location in nucleus (GO:0051457); regulation of gene expression (GO:0010468)

Components:
- ftt-2 (14-3-3-like protein 2, UniProt Q20655)
- sir-2.1 (NAD-dependent protein deacetylase sir-2.1, UniProt Q21921)

EC: 3.5.1.-
Evidence: physical interaction evidence used in manual assertion (ECO:0000353); intact:EBI-2507221